Caption: Upon activation by receptor tyrosine kinases (RTK), PI3 Kinase which is comprised of a p85 regulatory and p110 catalytic domain converts PIP2 to PIP3. PIP3 subsequently interacts with proteins containing PH domains, such as PDK1 and AKT, allowing for membrane recruitment (dark arrows). PDK1 phosphorylates AKT and other downstream targets including PKA, PKC isoforms, PAK, SGK, and other targets to regulate cell behavior. In the case of AKT, an additional phosphorylation by a PDK2 activity mediated by one of several kinases (see text) is required for full activation. PI3K signaling is inhibited by the lipid phosphatase activity of PTEN which converts PIP3 to PIP2. RTKs also activate the RAS/RAF/MEK signaling cascade which has important biological effects as well. RAS is also a site of cross-talk between these pathways through its ability to activate PI3K. Genetic alterations that result in constitutive signaling occur in thyroid cancer; the location of these alterations in these pathways are underlined and notified with an asterisk.
Paper: Dysregulation of the Phosphatidylinositol 3-kinase Pathway in Thyroid Neoplasia. John E. Paes, et al. Endocrinol Metab Clin North Am. ;37(2):375-387. PMC2446602, Figure 1
Pathway figure: Dysregulation of the Phosphatidylinositol 3-kinase Pathway in Thyroid Neoplasia
